Automatic matches of the figure's words to Homo sapiens gene names (unchecked): SYK, TEC, BTK, BLNK, PLCG2, NFATC1

Caption: RANKL-RANK signaling pathway via Btk in osteoclast differentiationTec family kinases are activated by RANK and bind to scaffolding proteins (BLNK or SLP76) activated by ITAM signaling, thereby forming a complex that cooperates to activate PLCγ2. PLCγ2 in turn stimulates calcium signaling, which is required for activation of NFATc1, a transcription factor essential for osteoclast differentiation. Our data suggest that ITAM signaling may be bypassed by RANK-RANKL signaling via Btk/Tec.
Paper: Bruton's tyrosine kinase (Btk) inhibitor tirabrutinib suppresses osteoclastic bone resorption. Yuko Ariza, et al. Bone Rep. 2019 Jun;10:100201. PMC6431727, F5
Pathway figure: RANKL-RANK signaling pathway via Btk in osteoclast differentiationTec family kinases are activated by RANK and bind to scaffolding proteins (BLNK or SLP76) activated by ITAM signaling, thereby forming a complex that cooperates to activate PLCG2
